TSPAN19 (Homo sapiens): relations recorded in Comparative Toxicogenomics Database

TSPAN19 is affected by 4,4'-sulfonyldiphenol [PMID 30616060]; Licochalcone B [PMID 33647349]; N(alpha)-methyl-L-tryptophan [PMID 31054353]; aflatoxin B1 [PMID 27153756]; all-trans-retinoic acid [PMID 23724009]; benzo[a]pyrene [PMID 22316170]; propanal [PMID 26079696]; valproic acid [PMID 29154799].